Reaction: Ser-Pro-Npa-Arg + 2ABz-Arg-Pro-Ile-Phe = 2ABz-Arg-Pro-Ile-Phe-Ser-Pro-Npa-Arg + H2O
Not balanced or not checked.
Compounds:
- Ser-Pro-Npa-Arg (MNXM1099798; sabiorkM:30305)
- 2ABz-Arg-Pro-Ile-Phe (MNXM1099832; sabiorkM:30340)
- 2ABz-Arg-Pro-Ile-Phe-Ser-Pro-Npa-Arg (MNXM1099833; sabiorkM:30341)
- H2O (WATER; mnx:WATER), H2O, charge 0, SMILES [H]O[H]

The same reaction in each source database:
- SABIO-RK: H2O + 2ABz-Arg-Pro-Ile-Phe-Ser-Pro-Npa-Arg = Ser-Pro-Npa-Arg + 2ABz-Arg-Pro-Ile-Phe

Names: meprin A
EC numbers: 3.4.24.18 (meprin A)
Source identifiers: SABIO-RK 14498
MetaNetX MNXR172356
